SIS1 Scer in nucleolus upon heat shock
GO-CAM causal activity model. Organism: Saccharomyces cerevisiae S288C.

Activities:
1. misfolded protein binding, enabled by SIS1 [direct assay: PMID 23791384]
   occurs in: nucleolus [PMID 33326013]
   part of: cellular response to heat [PMID 33293525]

Gene products: SIS1